Acetyl-CoA acetyltransferase, cytosolic (3-ketoacyl-CoA thiolase, peroxisomal, POT1, UniProt P27796)

Organism: Saccharomyces cerevisiae S288C
EC: 2.3.1.16

Reactions catalysed
2 Acetyl-CoA <=> Acetoacetyl-CoA + Coenzyme A